EC 2.3.1.250: [Wnt protein] O-palmitoleoyl transferase

Other names: porcupine
Class: Transferases (EC 2.-.-.-) > Acyltransferases (EC 2.3.-.-) > Transferring groups other than amino-acyl groups (EC 2.3.1.-)
Reaction catalysed:
- [Wnt protein]-L-serine + (9Z)-hexadecenoyl-CoA = [Wnt protein]-O-(9Z)-hexadecenoyl-L-serine + CoA
Rhea reactions: [Wnt protein]-L-serine + (9Z)-hexadecenoyl-CoA = [Wnt protein]-O-(9Z)-hexadecenoyl-L-serine + CoA (RHEA:45336)
Comments:
- The enzyme, found in animals, modifies a specific serine residue in Wnt proteins, e.g. Ser(209) in human Wnt3a and Ser(224) in chicken WNT1.
- The enzyme can accept C13 to C16 fatty acids in vitro, but only (9Z)-hexadecenoate modification is observed in vivo. cf. EC 3.1.1.98.

Swiss-Prot proteins (6 in 6 organisms):
- Anopheles gambiae (African malaria mosquito): por (Q7Q3N5)
- Caenorhabditis briggsae: mom-1 (A8WZ09)
- Caenorhabditis elegans: mom-1 (Q22329)
- Drosophila melanogaster (Fruit fly): por (Q9VWV9)
- Homo sapiens (Human): PORCN (Q9H237)
- Mus musculus (Mouse): Porcn (Q9JJJ7)
